(-)-trans-carveol (Homo sapiens): relations recorded in Recon X
These relations were computed from reaction records, so a cited paper may support only one of the underlying steps.

(-)-trans-carveol is produced from limonene [PMID 11950794, 11996015].